Substance interaction with the lung resident cell membrane components leads to Atherosclerosis
Key event relationship 2960, AOP-Wiki
Upstream event: Substance interaction with the lung resident cell membrane components
Downstream event: Atherosclerosis

Taxa (evidence): human (high)
Life stages: Adults (high)
Sex: Male (high), Female (high)

Part of:
- Substance interaction with lung resident cell membrane components leading to atherosclerosis via acute phase response (AOP 237)

Description:
This KER presents the association between the interaction of stressors with the lung resident cell membrane components (Key event 1495) and atherosclerosis (Key event 1443) as the adverse outcome. The evidence of the KER presented is based on mouse models of human atherosclerosis and human epidemiological studies.

Evidence collection:
Targeted literature search focusing on mice and humans.

Biological plausibility:
The biological plausibility is moderate. Exposure to different stressors have been shown to induce the progression of atherosclerotic in mouse models of human atherosclerosis (see below). In humans, it has been hypothesized that air pollution, an example of stressor that interacts with the lungs, and cardiovascular diseases are linked by three pathways: i) translocation of inflammatory mediators from the lungs to the systemic circulation, ii) activation of alveolar receptors that results in the alteration of autonomic response and changes in cardiovascular function, and iii) translocation of particles (stressors) from the lungs to the systemic circulation (M. R. Miller & Newby, 2020; Van Eeden, Leipsic, Paul Man, & Sin, 2012).

Empirical evidence:
Any substance that is inhaled will interact with a component of the respiratory system, including cells. Any study that shows that inhalation exposure leads to atherosclerosis is considered evidence for this KER, even if the specific interaction between the substance and the respiratory system has not been investigated. For this KER, exposure through the respiratory system (inhalation, aspiration or intratracheal instillation) of stressors was considered as interaction with lung resident cell membrane components (Key event 1495), while atherosclerosis is measured as atherosclerotic lesions (i.e. plaques) size or area (Key event 1443).
- ApoE-/- and double knockout ApoE-/-LDLr-/- mice exposed to concentrated ambient particles (110 µg/m3) for 6h/d, 5d/week for 5 months develop severe atherosclerosis. ApoE-/- mice exposed to concentrated ambient particles presented a 57% increase in aortic intima surface coverage by atherosclerotic lesion than mice exposed to air (Chen & Nadziejko, 2005).
- Intrapharyngeal aspiration of singlewalled carbon nanotubes into ApoE-/- mice (20 µg/mouse every 2 weeks for 8 weeks) induced a significant increase in plaque progression (Li et al., 2007).
- ApoE-/- mice on a Western diet showed an increase in atherosclerotic lesion area after exposure to fumes from gas metal arc-stainless steel welding (40 mg/m3) for 3h/day for 10 days (Erdely et al., 2011).
- A modest increase in atherosclerotic plaque area was observed in ApoE-/- mice after intratracheal instillation of titanium dioxide nanoparticles (0.5 mg/kg) once a week for four weeks (Mikkelsen et al., 2011).
- ApoE-/- mice, fed a Western diet and exposed to diesel exhaust particles through oropharyngeal aspiration (35 µg) twice a week for four weeks, presented an increased atherosclerotic lesions area(M. R. Miller et al., 2013).
- Intratracheal instillation of human serum amyloid A once a week for 10 weeks in ApoE-/- mice (on Western-type diet) induced atherosclerotic plaque progression (Christophersen et al., 2021).
In addition, several epidemiological studies have shown that exposure to particulate matter from air pollution is associated to cardiovascular diseases (i.e. due to progression of atherosclerosis):
- A prospective study in six cities from USA showed that air pollution was associated with death from cardiopulmonary diseases (Dockery et al., 1993).
- In Dublin, there was a decrease in black smoke concentration in air, along with a significant decrease in the number of cardiovascular deaths, after the 1990 ban on coal sales (Clancy, Goodman, Sinclair, & Dockery, 2002).
- A large, multicenter study of 652 cities across the world reported association between PM2.5 or PM10 and increased daily cardiovascular mortality (Liu et al., 2019)
- An epidemiological study on the entire Danish workforce reported association between occupational exposure to diesel engine exhaust and increased risk of myocardial infarction (Wils et al., 2025).

Uncertainties and inconsistencies:
ApoE-/- mice seem to have a moderate plaque progression even when feed a normal diet, instead of high-fat diet, and exposed to the stressor for a short period (Mikkelsen et al., 2011).
In the natural intervention study in Dublin, where coal-based heating in private household was banned to reduce black smoke air pollution (reduction of annual PM10: 0.036 mg/m3), mortality decreased by 75 per 100 000 person years (Clancy et al., 2002). Ca. 77% of the reduced mortality was cardiovascular. The reduced mortality was similar in the three age intervals <60 years, 60-74 years and >75 years.
An epidemiological study on the entire Danish workforce reported association between occupational exposure to diesel engine exhaust and increased risk of myocardial infarction (Wils et al., 2025). Sex-stratified analyses showed a higher IRR for women per 10 ug/m3 increment: 1.006 (1.001–1.011) P = 0.023 vs. IRR = 1.10 (95% CI: 1.05–1.14) for men] compared with men 1.002 (1.001–1.003) P < 0.001. The P-value for interaction by sex in the fully adjusted model across exposure quartiles was borderline significant.

Response-response relationship:
• A decrease of 70% of black smoke (35 μg/m3) was observed along with a 10.3% decrease (p<0.0001) in cardiovascular deaths following the ban of coal in Dublin (Clancy et al., 2002).
• An increase of 10 μg of PM2.5 (particulate matter with a diameter of less than 2.5 μm) was associated with 24% increased risk of cardiovascular event and a 76% increased risk of death from a cardiovascular disease, in postmenopausal women from USA (K. A. Miller et al., 2007).
• A PM2.5 increase of 5 μg/m3 was associated with 21% increased risk of death from cerebrovascular disease, while an increase of 10 μg/m3 of PM10 (particulate matter with a diameter of less than 10 μm) was associated with an 22% increased risk of death from cerebrovascular disease (Beelen et al., 2014). These results were analyzed from 22 European cohort studies on long-term exposure to air pollution and associations with cardiovascular diseases mortality (Beelen et al., 2014).
• Results from 11 cohort studies on long-term exposure to air pollution and incidence of acute coronary events showed a 13% increased risk of coronary events associated to 5 μg/m3 increase of PM2.5, and a 12% increased risk of coronary events associated to 10 μg/m3 increase of PM10 (Cesaroni et al., 2014).
• In a large epidemiological study of 652 cities, an increase of 10 μg/m3 PM10 concentration (in 528 cities) was associated with an increase of 0.36% (95% CI, 0.30 to 0.43) in daily cardiovascular mortality. The corresponding increase in daily cardiovascular mortality per 10 μg/m3 PM2.5 (in 488 cities) was 0.55% (95% CI, 0.45 to 0.66) (Liu et al., 2019). In an epidemiological study on the entire Danish workforce, occupational exposure to diesel engine exhaust, risk of myocardial infarction increased by 1.002 (95% CI: 1.001–1.002) per 10 ug/m3 diesel engine exhaust (Wils et al., 2025).

Time scale:
The time scale seems to be years in humans. In the natural intervention study in Dublin (Clancy et al., 2002) a decrease in cardiovascular disease occurrence following a decrease in air concentrations of black smoke was observed within a 5-year time window.

Taxonomic applicability:
Mouse models of human atherosclerosis has been shown to present atherosclerotic lesion progression after exposure to concentrated ambient particles, welding fumes and diesel exhaust particles (Chen & Nadziejko, 2005; Erdely et al., 2011; M. R. Miller et al., 2013).
In humans, epidemiological studies (both sexes) have shown that air pollution, as a stressor that interacts with the lungs, is a risk factor for cardiovascular diseases for adults (Vaduganathan, Mensah, Turco, Fuster, & Roth, 2022).

References:
Beelen, R., Stafoggia, M., Raaschou-Nielsen, O., Andersen, Z. J., Xun, W. W., Katsouyanni, K., . . . Hoek, G. (2014). Long-term exposure to air pollution and cardiovascular mortality: an analysis of 22 European cohorts. Epidemiology, 25(3), 368-378. doi:10.1097/EDE.0000000000000076
Cesaroni, G., Forastiere, F., Stafoggia, M., Andersen, Z. J., Badaloni, C., Beelen, R., . . . Peters, A. (2014). Long term exposure to ambient air pollution and incidence of acute coronary events: prospective cohort study and meta-analysis in 11 European cohorts from the ESCAPE Project. BMJ, 348, f7412. doi:10.1136/bmj.f7412
Chen, L. C., & Nadziejko, C. (2005). Effects of subchronic exposures to concentrated ambient particles (CAPs) in mice. V. CAPs exacerbate aortic plaque development in hyperlipidemic mice. Inhal Toxicol, 17(4-5), 217-224. doi:10.1080/08958370590912815
Christophersen, D. V., Moller, P., Thomsen, M. B., Lykkesfeldt, J., Loft, S., Wallin, H., . . . Jacobsen, N. R. (2021). Accelerated atherosclerosis caused by serum amyloid A response in lungs of ApoE(-/-) mice. FASEB J, 35(3), e21307. doi:10.1096/fj.202002017R
Clancy, L., Goodman, P., Sinclair, H., & Dockery, D. W. (2002). Effect of air-pollution control on death rates in Dublin, Ireland: an intervention study. Lancet, 360(9341), 1210-1214. doi:10.1016/S0140-6736(02)11281-5
Dockery, D. W., Pope, C. A., 3rd, Xu, X., Spengler, J. D., Ware, J. H., Fay, M. E., . . . Speizer, F. E. (1993). An association between air pollution and mortality in six U.S. cities. N Engl J Med, 329(24), 1753-1759. doi:10.1056/NEJM199312093292401
Erdely, A., Hulderman, T., Salmen-Muniz, R., Liston, A., Zeidler-Erdely, P. C., Chen, B. T., . . . Simeonova, P. P. (2011). Inhalation exposure of gas-metal arc stainless steel welding fume increased atherosclerotic lesions in apolipoprotein E knockout mice. Toxicol Lett, 204(1), 12-16. doi:10.1016/j.toxlet.2011.03.030
Li, Z., Hulderman, T., Salmen, R., Chapman, R., Leonard, S. S., Young, S. H., . . . Simeonova, P. P. (2007). Cardiovascular effects of pulmonary exposure to single-wall carbon nanotubes. Environ Health Perspect, 115(3), 377-382. doi:10.1289/ehp.9688
Liu, C., Chen, R., Sera, F., Vicedo-Cabrera, A. M., Guo, Y., Tong, S., . . . Kan, H. (2019). Ambient Particulate Air Pollution and Daily Mortality in 652 Cities. N Engl J Med, 381(8), 705-715. doi:10.1056/NEJMoa1817364
Mikkelsen, L., Sheykhzade, M., Jensen, K. A., Saber, A. T., Jacobsen, N. R., Vogel, U., . . . Moller, P. (2011). Modest effect on plaque progression and vasodilatory function in atherosclerosis-prone mice exposed to nanosized TiO(2). Part Fibre Toxicol, 8, 32. doi:10.1186/1743-8977-8-32
Miller, K. A., Siscovick, D. S., Sheppard, L., Shepherd, K., Sullivan, J. H., Anderson, G. L., & Kaufman, J. D. (2007). Long-term exposure to air pollution and incidence of cardiovascular events in women. N Engl J Med, 356(5), 447-458. doi:10.1056/NEJMoa054409
Miller, M. R., McLean, S. G., Duffin, R., Lawal, A. O., Araujo, J. A., Shaw, C. A., . . . Hadoke, P. W. (2013). Diesel exhaust particulate increases the size and complexity of lesions in atherosclerotic mice. Part Fibre Toxicol, 10, 61. doi:10.1186/1743-8977-10-61
Miller, M. R., & Newby, D. E. (2020). Air pollution and cardiovascular disease: car sick. Cardiovasc Res, 116(2), 279-294. doi:10.1093/cvr/cvz228
Vaduganathan, M., Mensah, G. A., Turco, J. V., Fuster, V., & Roth, G. A. (2022). The Global Burden of Cardiovascular Diseases and Risk: A Compass for Future Health. J Am Coll Cardiol, 80(25), 2361-2371. doi:10.1016/j.jacc.2022.11.005
Van Eeden, S., Leipsic, J., Paul Man, S. F., & Sin, D. D. (2012). The relationship between lung inflammation and cardiovascular disease. Am J Respir Crit Care Med, 186(1), 11-16. doi:10.1164/rccm.201203-0455PP
Wils, R. S., Flachs, E. M., Stokholm, Z. A., Gustavsson, P., Plato, N., Kolstad, H. A., . . . Bonde, J. P. (2025). Occupational exposure to diesel engine exhaust and first-time acute myocardial infarction: a nationwide register-based cohort study 1976-2018. Eur J Prev Cardiol, 32(8), 682-695. doi:10.1093/eurjpc/zwaf022